Cyclo(L-tyrosyl-L-tyrosyl)
KEGG compound C20516

Properties:
- Formula: C18H18N2O4
- Exact mass: 326.1267
- Mol weight: 326.35

Reactions:
- Cyclo(L-tyrosyl-L-tyrosyl) + 2 Reduced ferredoxin + 2 H+ + Oxygen <=> Mycocyclosin + 2 Oxidized ferredoxin + 2 H2O (R10323, EC 1.14.19.70, 1.14.21.9)
- 2 L-Tyrosyl-tRNA(Tyr) <=> 2 tRNA(Tyr) + Cyclo(L-tyrosyl-L-tyrosyl) (R10335, EC 2.3.2.21)

Cross-references:
- PubChem: 172232265
- PDB-CCD: YTT[PDBj]
